cox4i1 (ZFIN:ZDB-GENE-030131-5175)
GO-CAM causal activity model. Organism: Danio rerio.

Annotated activities:
- cox4i1 acts causally upstream of or within response to hypoxia [direct assay: PMID 15994372]